A human gene variant entry

[Variations]
* translocation t(11;22)(q24;q12); COSF: 166 168 179

[Networks]
* Transcription (cancer) (nt06240)

[Diseases]
* Ewing sarcoma (H00035)

Name of this variant: EWSR1-FLI1 fusion
KEGG variant 2313v1, Homo sapiens
Type: 
Gene: FLI1  Friend leukemia integration 1 transcription factor isoform 1

[References]
* Helman LJ and Meltzer P. Mechanisms of sarcoma development. Nat Rev Cancer 3:685-94 (2003) doi:10.1038/nrc1168
* Thway K. Pathology of soft tissue sarcomas. Clin Oncol (R Coll Radiol) 21:695-705 (2009) doi:10.1016/j.clon.2009.07.016
